hsa-miR-1281
Mus musculus, miRTarBase

Content: experimentally tested microRNA to target interactions; genes are those of the organism named

Weak evidence from HITS-CLIP聽, PMID 24038734 (2):
Sectm1b, Slc38a5
